Text mining of the figure suggests these Homo sapiens genes: APC, CD86, CD80, CAMKK2, PANX1
Text mining of the figure suggests these Mus musculus genes: fa, Apc, Cd86, Cd80, Camkk2, Panx1

Caption: (A) In naïve T cells, OXPHOS and FAO sustain basal cellular metabolism. (B) T cell stimulation through the TCR and CD28 results in SOCE and Ca2+ signals, which result in activation of AMPK and initial inhibition of mTORC1 and enhanced OXPHOS. SOCE results in increased mitochondrial respiration and OXPHOS through upregulation of mitochondrial gene expression, especially components of the ETC, resulting in enhanced ATP production, which suppresses AMPK and increases mTORC1 function. In parallel, SOCE mediates the activation of calcineurin and NFAT as well as the PI3K-AKT-mTORC1 pathway, which promote the expression of the transcription factors c-Myc, IRF4 and HIF1a, glycolytic enzymes and the glucose transporters GLUT1 and 3. Aerobic glycolysis allows stimulated T cells to engage the biosynthetic pathways required for cell growth and proliferation. (C) The transition of effector T cells to long-term memory T cells is accompanied by a metabolic switch to OXPHOS and FAO as the main energy source to maintain memory T cells. Ca2+ influx through the purinergic receptor P2RX7 (and potentially other Ca2+ channels) activates AMPK and suppresses mTORC1, thereby promoting mitochondrial function. Abbreviations: AMPK, adenosine monophosphate–activated protein kinase; APC, antigen presenting cell; CaMKK, calmodulin kinase kinase; FA, fatty acid; FAO, fatty acid oxidation; GLUT, glucose transporter; LKB-1, liver kinase B1; MHC, major histocompatibility complex; mTORC, mammalian target of rapamycin; NFAT, nuclear factor of activated T cells; OXPHOS, oxidative phosphorylation; SOCE, store-operated Ca2+ entry; TCR, T cell receptor.
Paper: CALCIUM REGULATION OF T CELL METABOLISM. Yinhu Wang, et al. Curr Opin Physiol. ;17:207-223. PMC7584116, F1
Pathway figure: Ca2+ regulates metabolic pathways at different stages of the T cell life cycle
